Relations of Homo sapiens PARD3B in Comparative Toxicogenomics Database, through Pathway Commons
Gene-to-gene relations here were derived automatically, often by joining two papers through a shared chemical. They need not mean that one gene acts on the other.

PARD3B has its expression controlled by NOG [PMID 27188386]; TGFB1 [PMID 30165855].
PARD3B is affected by 17beta-estradiol [PMID 30165855]; 2-palmitoylglycerol [PMID 37199045]; Aflatoxin B2 alpha [PMID 30157460]; FR900359 [PMID 37730182]; O-methyleugenol [PMID 32234424]; aflatoxin B1 [PMID 19770486, 22100608, 27153756, 30157460, 32234424]; aflatoxin M1 [PMID 30928695]; aristolochic acid A [PMID 33212167]; benzo[a]pyrene [PMID 19770486, 21871943, 32234424]; benzo[e]pyrene [PMID 30157460]; bisphenol A [PMID 31601247]; butanal [PMID 26079696]; cannabidiol [PMID 27714895]; cisplatin [PMID 25270620, 27392435]; dorsomorphin [PMID 27188386]; doxorubicin [PMID 29803840]; fulvestrant [PMID 31601247]; methapyrilene [PMID 30157460]; methotrexate [PMID 24449571]; nickel atom [PMID 24768652]; niclosamide [PMID 36318118]; sunitinib [PMID 31533062]; urethane [PMID 28818685]; vorinostat [PMID 27188386].